Increased, phenotypic female-biased sex ratio
Key event 2418, AOP-Wiki

Level of organisation: Population
Component: process female sex determination (GO:0030237), object population of organisms (PCO:0000001), action increased
Upstream events: Increased, differentiation to ovaries
Taxa (evidence): Animals (moderate)
Life stages: Development (moderate)
Sex: Unspecific (moderate)

Part of:
- Activation, estrogen receptor alpha leads to increased, phenotypic female-biased sex ratio via increased, differentiation to ovaries (AOP 641, as adverse outcome)

How it works:
Sex ratio is determined by the proportion of females to males in a population, with increased phenotypic female biased sex-ratio reflecting an increased proportion of females to males.

How it is measured or detected:
Sex ratio is determined by the proportion of females to males in a population. Verification of phenotypic sex can be done by histological examination of reproductive organs.

Taxonomic applicability:
Life Stage: Development.
Sex: Applies to females and males.
Taxonomic: Possible in any animal species that has females and males.

References:
US Environmental Protection Agency (EPA). 1998. Health Effects Test Guidelines OPPTS 870.3800 Reproduction and Fertility Effects https://ntp.niehs.nih.gov/sites/default/files/iccvam/suppdocs/feddocs/epa/epa_870_3800.pdf (retrieved 19 Jan 2026)
NOTE: Italics indicate edits from John Frisch April 2026. A full list of updates can be found in the Change Log on the View History page.